GlcA-n-6-O-sulfoGlcNS (cpd27156) in ModelSEED biochemistry

formula C12H16NO17R2S2, charge -3; SMILES *O[C@H]1O[C@H](COS(=O)(=O)[O-])[C@@H](O[C@@H]2O[C@H](C(=O)[O-])[C@@H](O*)[C@H](O)[C@H]2O)[C@H](O)[C@H]1NS(=O)(=O)[O-]

Synonyms: heparan sulfate containing a glucuronate--N,6-O-disulfo-D-glucosamine disaccharide

MetaCyc GlcA-n-6-O-sulfoGlcNS

Consumed in:
- GlcA-n-6-O-sulfoGlcNS <=> Short-Heparan-Fragments (rxn21938, EC 3.2.1.-)
- H2O + GlcA-n-6-O-sulfoGlcNS <=> Short-Heparan-Fragments (rxn42580, EC 3.2.1.166)